Ozone (part 6 of 46)
Homo sapiens, Comparative Toxicogenomics Database, MeSH D010126

- [Air Pollutants results in increased abundance of Ozone] which affects the expression of CALCOCO1 mRNA (PMID 35430440)
- [Acrolein co-treated with methacrylaldehyde co-treated with alpha-pinene co-treated with Ozone] results in increased oxidation of CALCOCO2 mRNA (PMID 32699268)
- [Air Pollutants results in increased abundance of [Acrolein co-treated with methacrylaldehyde co-treated with alpha-pinene co-treated with Ozone]] which results in increased oxidation of CALCOCO2 mRNA (PMID 32699268)
- [Volatile Organic Compounds co-treated with Ozone] results in increased oxidation of CALCOCO2 mRNA (PMID 32699268)
- [Acrolein co-treated with methacrylaldehyde co-treated with alpha-pinene co-treated with Ozone] results in decreased expression of CALD1 mRNA (PMID 32699268)
- [Acrolein co-treated with methacrylaldehyde co-treated with Ozone] results in increased oxidation of CALD1 mRNA (PMID 32845096)
- [Air Pollutants results in increased abundance of [Acrolein co-treated with methacrylaldehyde co-treated with alpha-pinene co-treated with Ozone]] which results in decreased expression of CALD1 mRNA (PMID 32699268)
- [Volatile Organic Compounds co-treated with Ozone] results in decreased expression of CALD1 mRNA (PMID 32699268)
- [Air Pollutants results in increased abundance of Ozone] which affects the expression of CALHM2 mRNA (PMID 35430440)
- [Acrolein co-treated with methacrylaldehyde co-treated with alpha-pinene co-treated with Ozone] results in increased expression of and results in increased oxidation of CALM1 mRNA (PMID 32699268)
- [Acrolein co-treated with methacrylaldehyde co-treated with Ozone] results in increased oxidation of CALM1 mRNA (PMID 32845096)
- [Air Pollutants results in increased abundance of [Acrolein co-treated with methacrylaldehyde co-treated with alpha-pinene co-treated with Ozone]] which results in increased expression of and results in increased oxidation of CALM1 mRNA (PMID 32699268)
- [Air Pollutants results in increased abundance of Ozone] which affects the expression of CALM1 mRNA (PMID 35430440)
- [Volatile Organic Compounds co-treated with Ozone] results in increased expression of and results in increased oxidation of CALM1 mRNA (PMID 32699268)
- [Acrolein co-treated with methacrylaldehyde co-treated with alpha-pinene co-treated with Ozone] results in decreased expression of CALM2 mRNA (PMID 32699268)
- [Air Pollutants results in increased abundance of [Acrolein co-treated with methacrylaldehyde co-treated with alpha-pinene co-treated with Ozone]] which results in decreased expression of CALM2 mRNA (PMID 32699268)
- [Air Pollutants results in increased abundance of Ozone] which affects the expression of CALM2 mRNA (PMID 35430440)
- [Volatile Organic Compounds co-treated with Ozone] results in decreased expression of CALM2 mRNA (PMID 32699268)
- [Air Pollutants results in increased abundance of Ozone] which affects the expression of CALM3 mRNA (PMID 35430440)
- [Acrolein co-treated with methacrylaldehyde co-treated with alpha-pinene co-treated with Ozone] results in increased oxidation of CALR mRNA (PMID 32699268)
- [Acrolein co-treated with methacrylaldehyde co-treated with Ozone] results in increased oxidation of CALR mRNA (PMID 32845096)
- [Air Pollutants results in increased abundance of [Acrolein co-treated with methacrylaldehyde co-treated with alpha-pinene co-treated with Ozone]] which results in increased oxidation of CALR mRNA (PMID 32699268)
- [Volatile Organic Compounds co-treated with Ozone] results in increased oxidation of CALR mRNA (PMID 32699268)
- [Air Pollutants results in increased abundance of Ozone] which affects the expression of CALU mRNA (PMID 35430440)
- [Air Pollutants results in increased abundance of Ozone] which affects the expression of CAMK1 mRNA (PMID 35430440)
- [Acrolein co-treated with methacrylaldehyde co-treated with alpha-pinene co-treated with Ozone] results in decreased expression of CAMK4 mRNA (PMID 32699268)
- [Air Pollutants results in increased abundance of [Acrolein co-treated with methacrylaldehyde co-treated with alpha-pinene co-treated with Ozone]] which results in decreased expression of CAMK4 mRNA (PMID 32699268)
- [Volatile Organic Compounds co-treated with Ozone] results in decreased expression of CAMK4 mRNA (PMID 32699268)
- [Acrolein co-treated with methacrylaldehyde co-treated with alpha-pinene co-treated with Ozone] results in increased oxidation of CAMKK1 mRNA (PMID 32699268)
- [Air Pollutants results in increased abundance of [Acrolein co-treated with methacrylaldehyde co-treated with alpha-pinene co-treated with Ozone]] which results in increased oxidation of CAMKK1 mRNA (PMID 32699268)
- [Air Pollutants results in increased abundance of Ozone] which affects the expression of CAMKK1 mRNA (PMID 35430440)
- [Volatile Organic Compounds co-treated with Ozone] results in increased oxidation of CAMKK1 mRNA (PMID 32699268)
- [Air Pollutants results in increased abundance of Ozone] which affects the expression of CAMKK2 mRNA (PMID 35430440)
- [Acrolein co-treated with methacrylaldehyde co-treated with alpha-pinene co-treated with Ozone] results in decreased expression of CAMSAP1 mRNA (PMID 32699268)
- [Air Pollutants results in increased abundance of [Acrolein co-treated with methacrylaldehyde co-treated with alpha-pinene co-treated with Ozone]] which results in decreased expression of CAMSAP1 mRNA (PMID 32699268)
- [Volatile Organic Compounds co-treated with Ozone] results in decreased expression of CAMSAP1 mRNA (PMID 32699268)
- [Air Pollutants results in increased abundance of Ozone] which affects the expression of CAMTA2 mRNA (PMID 35430440)
- [Acrolein co-treated with methacrylaldehyde co-treated with alpha-pinene co-treated with Ozone] results in increased expression of CANT1 mRNA (PMID 32699268)
- [Air Pollutants results in increased abundance of [Acrolein co-treated with methacrylaldehyde co-treated with alpha-pinene co-treated with Ozone]] which results in increased expression of CANT1 mRNA (PMID 32699268)
- [Volatile Organic Compounds co-treated with Ozone] results in increased expression of CANT1 mRNA (PMID 32699268)
- [Acrolein co-treated with methacrylaldehyde co-treated with alpha-pinene co-treated with Ozone] results in decreased expression of and results in increased oxidation of CANX mRNA (PMID 32699268)
- [Air Pollutants results in increased abundance of [Acrolein co-treated with methacrylaldehyde co-treated with alpha-pinene co-treated with Ozone]] which results in decreased expression of and results in increased oxidation of CANX mRNA (PMID 32699268)
- [Volatile Organic Compounds co-treated with Ozone] results in decreased expression of and results in increased oxidation of CANX mRNA (PMID 32699268)
- [Acrolein co-treated with methacrylaldehyde co-treated with alpha-pinene co-treated with Ozone] results in increased oxidation of CAP1 mRNA (PMID 32699268)
- [Acrolein co-treated with methacrylaldehyde co-treated with Ozone] results in increased oxidation of CAP1 mRNA (PMID 32845096)
- [Air Pollutants results in increased abundance of [Acrolein co-treated with methacrylaldehyde co-treated with alpha-pinene co-treated with Ozone]] which results in increased oxidation of CAP1 mRNA (PMID 32699268)
- [Volatile Organic Compounds co-treated with Ozone] results in increased oxidation of CAP1 mRNA (PMID 32699268)
- [Acrolein co-treated with methacrylaldehyde co-treated with alpha-pinene co-treated with Ozone] results in increased oxidation of CAPG mRNA (PMID 32699268)
- [Acrolein co-treated with methacrylaldehyde co-treated with Ozone] results in increased oxidation of CAPG mRNA (PMID 32845096)
- [Air Pollutants results in increased abundance of [Acrolein co-treated with methacrylaldehyde co-treated with alpha-pinene co-treated with Ozone]] which results in increased oxidation of CAPG mRNA (PMID 32699268)
- [Volatile Organic Compounds co-treated with Ozone] results in increased oxidation of CAPG mRNA (PMID 32699268)
- [Acrolein co-treated with methacrylaldehyde co-treated with Ozone] results in increased oxidation of CAPN1 mRNA (PMID 32845096)
- [Acrolein co-treated with methacrylaldehyde co-treated with alpha-pinene co-treated with Ozone] results in increased oxidation of CAPN10 mRNA (PMID 32699268)
- [Air Pollutants results in increased abundance of [Acrolein co-treated with methacrylaldehyde co-treated with alpha-pinene co-treated with Ozone]] which results in increased oxidation of CAPN10 mRNA (PMID 32699268)
- [Volatile Organic Compounds co-treated with Ozone] results in increased oxidation of CAPN10 mRNA (PMID 32699268)
- [Acrolein co-treated with methacrylaldehyde co-treated with Ozone] results in decreased expression of CAPN2 mRNA (PMID 32845096)
- [Acrolein co-treated with methacrylaldehyde co-treated with alpha-pinene co-treated with Ozone] results in increased expression of CAPN5 mRNA (PMID 32699268)
- [Air Pollutants results in increased abundance of [Acrolein co-treated with methacrylaldehyde co-treated with alpha-pinene co-treated with Ozone]] which results in increased expression of CAPN5 mRNA (PMID 32699268)
- [Volatile Organic Compounds co-treated with Ozone] results in increased expression of CAPN5 mRNA (PMID 32699268)
- [Air Pollutants results in increased abundance of Ozone] which affects the expression of CAPNS2 mRNA (PMID 35430440)
- [Acrolein co-treated with methacrylaldehyde co-treated with alpha-pinene co-treated with Ozone] results in decreased expression of and results in increased oxidation of CAPRIN1 mRNA (PMID 32699268)
- [Acrolein co-treated with methacrylaldehyde co-treated with Ozone] results in increased oxidation of CAPRIN1 mRNA (PMID 32845096)
- [Air Pollutants results in increased abundance of [Acrolein co-treated with methacrylaldehyde co-treated with alpha-pinene co-treated with Ozone]] which results in decreased expression of and results in increased oxidation of CAPRIN1 mRNA (PMID 32699268)
- [Air Pollutants results in increased abundance of Ozone] which affects the expression of CAPRIN1 mRNA (PMID 35430440)
- [Volatile Organic Compounds co-treated with Ozone] results in decreased expression of and results in increased oxidation of CAPRIN1 mRNA (PMID 32699268)
- [Acrolein co-treated with methacrylaldehyde co-treated with alpha-pinene co-treated with Ozone] results in increased oxidation of CAPZA1 mRNA (PMID 32699268)
- [Air Pollutants results in increased abundance of [Acrolein co-treated with methacrylaldehyde co-treated with alpha-pinene co-treated with Ozone]] which results in increased oxidation of CAPZA1 mRNA (PMID 32699268)
- [Air Pollutants results in increased abundance of Ozone] which affects the expression of CAPZA1 mRNA (PMID 35430440)
- [Volatile Organic Compounds co-treated with Ozone] results in increased oxidation of CAPZA1 mRNA (PMID 32699268)
- [Air Pollutants results in increased abundance of Ozone] which affects the expression of CAPZA2 mRNA (PMID 35430440)
- [Air Pollutants results in increased abundance of Ozone] which affects the expression of CARD16 mRNA (PMID 35430440)
- [Air Pollutants results in increased abundance of Ozone] which affects the expression of CARD19 mRNA (PMID 35430440)
- [Acrolein co-treated with methacrylaldehyde co-treated with alpha-pinene co-treated with Ozone] results in increased expression of CARHSP1 mRNA (PMID 32699268)
- [Air Pollutants results in increased abundance of [Acrolein co-treated with methacrylaldehyde co-treated with alpha-pinene co-treated with Ozone]] which results in increased expression of CARHSP1 mRNA (PMID 32699268)
- [Volatile Organic Compounds co-treated with Ozone] results in increased expression of CARHSP1 mRNA (PMID 32699268)
- [Air Pollutants results in increased abundance of Ozone] which affects the expression of CARNMT1 mRNA (PMID 35430440)
- [Air Pollutants results in increased abundance of Ozone] which affects the expression of CASC3 mRNA (PMID 35430440)
- [Air Pollutants results in increased abundance of Ozone] which affects the expression of CASK mRNA (PMID 35430440)
- [Acrolein co-treated with methacrylaldehyde co-treated with alpha-pinene co-treated with Ozone] results in increased oxidation of CASP1 mRNA (PMID 32699268)
- [Air Pollutants results in increased abundance of [Acrolein co-treated with methacrylaldehyde co-treated with alpha-pinene co-treated with Ozone]] which results in increased oxidation of CASP1 mRNA (PMID 32699268)
- [Volatile Organic Compounds co-treated with Ozone] results in increased oxidation of CASP1 mRNA (PMID 32699268)
- [Acrolein co-treated with methacrylaldehyde co-treated with alpha-pinene co-treated with Ozone] affects the expression of CASP10 mRNA (PMID 32699268)
- [Acrolein co-treated with methacrylaldehyde co-treated with Ozone] affects the expression of CASP10 mRNA (PMID 32845096)
- [Air Pollutants results in increased abundance of [Acrolein co-treated with methacrylaldehyde co-treated with alpha-pinene co-treated with Ozone]] which affects the expression of CASP10 mRNA (PMID 32699268)
- [Volatile Organic Compounds co-treated with Ozone] affects the expression of CASP10 mRNA (PMID 32699268)
- [Air Pollutants results in increased abundance of Ozone] which affects the expression of CASP3 mRNA (PMID 35430440)
- [Acrolein co-treated with methacrylaldehyde co-treated with alpha-pinene co-treated with Ozone] results in increased expression of CASP7 mRNA (PMID 32699268)
- [Acrolein co-treated with methacrylaldehyde co-treated with Ozone] results in increased expression of CASP7 mRNA (PMID 32845096)
- [Air Pollutants results in increased abundance of [Acrolein co-treated with methacrylaldehyde co-treated with alpha-pinene co-treated with Ozone]] which results in increased expression of CASP7 mRNA (PMID 32699268)
- [Air Pollutants results in increased abundance of Ozone] which affects the expression of CASP7 mRNA (PMID 35430440)
- [Volatile Organic Compounds co-treated with Ozone] results in increased expression of CASP7 mRNA (PMID 32699268)
- [Acrolein co-treated with methacrylaldehyde co-treated with alpha-pinene co-treated with Ozone] results in increased oxidation of CAST mRNA (PMID 32699268)
- [Air Pollutants results in increased abundance of [Acrolein co-treated with methacrylaldehyde co-treated with alpha-pinene co-treated with Ozone]] which results in increased oxidation of CAST mRNA (PMID 32699268)
- [Volatile Organic Compounds co-treated with Ozone] results in increased oxidation of CAST mRNA (PMID 32699268)
- [Air Pollutants results in increased abundance of Ozone] which affects the expression of CAT mRNA (PMID 35430440)
- [Air Pollutants results in increased abundance of Ozone] which affects the methylation of CAT gene (PMID 35835166)
- [[Ozone results in increased oxidation of dimethylselenide] which results in increased expression of CATIP-AS1 mRNA] which results in increased expression of CATIP mRNA (PMID 33656867)
- [Ozone results in increased oxidation of dimethylselenide] which results in increased expression of CATIP-AS1 mRNA (PMID 33656867)
- [Acrolein co-treated with methacrylaldehyde co-treated with alpha-pinene co-treated with Ozone] results in decreased expression of CAV1 mRNA (PMID 32699268)
- [Air Pollutants results in increased abundance of [Acrolein co-treated with methacrylaldehyde co-treated with alpha-pinene co-treated with Ozone]] which results in decreased expression of CAV1 mRNA (PMID 32699268)
- [Volatile Organic Compounds co-treated with Ozone] results in decreased expression of CAV1 mRNA (PMID 32699268)
- [Air Pollutants results in increased abundance of Ozone] which affects the expression of CBFA2T2 mRNA (PMID 35430440)
- [Air Pollutants results in increased abundance of Ozone] which affects the expression of CBFA2T3 mRNA (PMID 35430440)
- [Acrolein co-treated with methacrylaldehyde co-treated with alpha-pinene co-treated with Ozone] results in decreased expression of CBL mRNA (PMID 32699268)
- [Air Pollutants results in increased abundance of [Acrolein co-treated with methacrylaldehyde co-treated with alpha-pinene co-treated with Ozone]] which results in decreased expression of CBL mRNA (PMID 32699268)
- [Volatile Organic Compounds co-treated with Ozone] results in decreased expression of CBL mRNA (PMID 32699268)
- [Acrolein co-treated with methacrylaldehyde co-treated with alpha-pinene co-treated with Ozone] results in increased expression of CBLB mRNA (PMID 32699268)
- [Air Pollutants results in increased abundance of [Acrolein co-treated with methacrylaldehyde co-treated with alpha-pinene co-treated with Ozone]] which results in increased expression of CBLB mRNA (PMID 32699268)
- [Volatile Organic Compounds co-treated with Ozone] results in increased expression of CBLB mRNA (PMID 32699268)
- [Air Pollutants results in increased abundance of Ozone] which affects the expression of CBLL1 mRNA (PMID 35430440)
- [Air Pollutants results in increased abundance of Ozone] which affects the expression of CBR4 mRNA (PMID 35091019)
- [Acrolein co-treated with methacrylaldehyde co-treated with alpha-pinene co-treated with Ozone] results in increased expression of CBS mRNA (PMID 32699268)
- [Air Pollutants results in increased abundance of [Acrolein co-treated with methacrylaldehyde co-treated with alpha-pinene co-treated with Ozone]] which results in increased expression of CBS mRNA (PMID 32699268)
- [Volatile Organic Compounds co-treated with Ozone] results in increased expression of CBS mRNA (PMID 32699268)
- [Air Pollutants results in increased abundance of Ozone] which affects the expression of CBX3 mRNA (PMID 35430440)
- [Air Pollutants results in increased abundance of Ozone] which affects the expression of CBX4 mRNA (PMID 35430440)
- [Air Pollutants results in increased abundance of Ozone] which affects the expression of CBX5 mRNA (PMID 35430440)
- [Acrolein co-treated with methacrylaldehyde co-treated with alpha-pinene co-treated with Ozone] results in decreased expression of CBX6 mRNA (PMID 32699268)
- [Air Pollutants results in increased abundance of [Acrolein co-treated with methacrylaldehyde co-treated with alpha-pinene co-treated with Ozone]] which results in decreased expression of CBX6 mRNA (PMID 32699268)
- [Volatile Organic Compounds co-treated with Ozone] results in decreased expression of CBX6 mRNA (PMID 32699268)
- [Air Pollutants results in increased abundance of Ozone] which affects the expression of CBX7 mRNA (PMID 35430440)
- [Acrolein co-treated with methacrylaldehyde co-treated with alpha-pinene co-treated with Ozone] results in increased oxidation of CC2D2A mRNA (PMID 32699268)
- [Air Pollutants results in increased abundance of [Acrolein co-treated with methacrylaldehyde co-treated with alpha-pinene co-treated with Ozone]] which results in increased oxidation of CC2D2A mRNA (PMID 32699268)
- [Volatile Organic Compounds co-treated with Ozone] results in increased oxidation of CC2D2A mRNA (PMID 32699268)
- [Acrolein co-treated with methacrylaldehyde co-treated with alpha-pinene co-treated with Ozone] results in increased oxidation of CCDC12 mRNA (PMID 32699268)
- [Air Pollutants results in increased abundance of [Acrolein co-treated with methacrylaldehyde co-treated with alpha-pinene co-treated with Ozone]] which results in increased oxidation of CCDC12 mRNA (PMID 32699268)
- [Volatile Organic Compounds co-treated with Ozone] results in increased oxidation of CCDC12 mRNA (PMID 32699268)
- [Air Pollutants results in increased abundance of Ozone] which affects the expression of CCDC13 mRNA (PMID 35430440)
- [Air Pollutants results in increased abundance of Ozone] which affects the expression of CCDC152 mRNA (PMID 35430440)
- [Air Pollutants results in increased abundance of Ozone] which affects the expression of CCDC154 mRNA (PMID 35430440)
- [Air Pollutants results in increased abundance of Ozone] which affects the expression of CCDC159 mRNA (PMID 35430440)
- [Air Pollutants results in increased abundance of Ozone] which affects the expression of CCDC17 mRNA (PMID 35430440)
- [[Ozone results in increased oxidation of dimethylselenide] which results in increased expression of CCDC183-AS1 mRNA] which results in increased expression of CCDC183 mRNA (PMID 33656867)
- [Ozone results in increased oxidation of dimethylselenide] which results in increased expression of CCDC183-AS1 mRNA (PMID 33656867)
- [Air Pollutants results in increased abundance of Ozone] which affects the expression of CCDC22 mRNA (PMID 35430440)
- [Air Pollutants results in increased abundance of Ozone] which affects the expression of CCDC61 mRNA (PMID 35430440)
- [Acrolein co-treated with methacrylaldehyde co-treated with alpha-pinene co-treated with Ozone] results in increased oxidation of CCDC68 mRNA (PMID 32699268)
- [Air Pollutants results in increased abundance of [Acrolein co-treated with methacrylaldehyde co-treated with alpha-pinene co-treated with Ozone]] which results in increased oxidation of CCDC68 mRNA (PMID 32699268)
- [Volatile Organic Compounds co-treated with Ozone] results in increased oxidation of CCDC68 mRNA (PMID 32699268)
- [Air Pollutants results in increased abundance of Ozone] which affects the expression of CCDC71 mRNA (PMID 35430440)
- [Acrolein co-treated with methacrylaldehyde co-treated with Ozone] results in increased expression of CCDC82 mRNA (PMID 32845096)
- [Acrolein co-treated with methacrylaldehyde co-treated with alpha-pinene co-treated with Ozone] results in increased oxidation of CCDC86 mRNA (PMID 32699268)
- [Air Pollutants results in increased abundance of [Acrolein co-treated with methacrylaldehyde co-treated with alpha-pinene co-treated with Ozone]] which results in increased oxidation of CCDC86 mRNA (PMID 32699268)
- [Volatile Organic Compounds co-treated with Ozone] results in increased oxidation of CCDC86 mRNA (PMID 32699268)
- [Acrolein co-treated with methacrylaldehyde co-treated with alpha-pinene co-treated with Ozone] results in decreased expression of and results in increased oxidation of CCDC88A mRNA (PMID 32699268)
- [Air Pollutants results in increased abundance of [Acrolein co-treated with methacrylaldehyde co-treated with alpha-pinene co-treated with Ozone]] which results in decreased expression of and results in increased oxidation of CCDC88A mRNA (PMID 32699268)
- [Volatile Organic Compounds co-treated with Ozone] results in decreased expression of and results in increased oxidation of CCDC88A mRNA (PMID 32699268)
- [Air Pollutants results in increased abundance of Ozone] which affects the expression of CCDC88B mRNA (PMID 35430440)
- [Air Pollutants results in increased abundance of Ozone] which affects the expression of CCDC9 mRNA (PMID 35430440)
- [Aripiprazole co-treated with Ozone] results in increased expression of CCL19 mRNA (PMID 31476115)
- [Air Pollutants results in increased abundance of Ozone] which results in increased expression of CCL2 mRNA (PMID 26035830)
- [Aripiprazole co-treated with Ozone] results in increased expression of CCL2 mRNA (PMID 31476115)
- [Aripiprazole co-treated with Ozone] results in increased expression of CCL20 mRNA (PMID 31476115)
- [Air Pollutants results in increased abundance of Ozone] which results in increased expression of CCL22 mRNA (PMID 26035830)
- Aripiprazole inhibits the reaction [Ozone results in increased expression of CCL22 mRNA] (PMID 31476115)
- [Air Pollutants results in increased abundance of Ozone] which affects the expression of CCL28 mRNA (PMID 35430440)
- [Aripiprazole co-treated with Ozone] results in increased expression of CCL3 mRNA (PMID 31476115)
- [Aripiprazole co-treated with Ozone] results in increased expression of CCL4 mRNA (PMID 31476115)
- [Air Pollutants results in increased abundance of Ozone] which results in increased expression of CCL5 protein (PMID 24641287)
- [Aripiprazole co-treated with Ozone] results in increased expression of CCL5 mRNA (PMID 31476115)
- [Oxygen co-treated with Ozone co-treated with Cannabidiol] results in decreased expression of CCNA2 mRNA (PMID 32992648)
- [Oxygen co-treated with Ozone] results in decreased expression of CCNA2 mRNA (PMID 32992648)
- [Acrolein co-treated with methacrylaldehyde co-treated with alpha-pinene co-treated with Ozone] results in increased oxidation of CCNB1 mRNA (PMID 32699268)
- [Air Pollutants results in increased abundance of [Acrolein co-treated with methacrylaldehyde co-treated with alpha-pinene co-treated with Ozone]] which results in increased oxidation of CCNB1 mRNA (PMID 32699268)
- Cannabidiol promotes the reaction [[Oxygen co-treated with Ozone] results in decreased expression of CCNB1 mRNA] (PMID 32992648)
- [Oxygen co-treated with Ozone] results in decreased expression of CCNB1 mRNA (PMID 32992648)
- [Volatile Organic Compounds co-treated with Ozone] results in increased oxidation of CCNB1 mRNA (PMID 32699268)
- [Acrolein co-treated with methacrylaldehyde co-treated with alpha-pinene co-treated with Ozone] results in increased oxidation of CCNB1IP1 mRNA (PMID 32699268)
- [Air Pollutants results in increased abundance of [Acrolein co-treated with methacrylaldehyde co-treated with alpha-pinene co-treated with Ozone]] which results in increased oxidation of CCNB1IP1 mRNA (PMID 32699268)
- [Volatile Organic Compounds co-treated with Ozone] results in increased oxidation of CCNB1IP1 mRNA (PMID 32699268)
- [Air Pollutants results in increased abundance of Ozone] which results in increased expression of CCND1 mRNA (PMID 22196529)
- Cannabidiol promotes the reaction [[Oxygen co-treated with Ozone] results in decreased expression of CCND1 mRNA] (PMID 32992648)
- [Oxygen co-treated with Ozone] results in decreased expression of CCND1 mRNA (PMID 32992648)
- [Oxygen co-treated with Ozone co-treated with Cannabidiol] results in decreased expression of CCNE1 mRNA (PMID 32992648)
- [Oxygen co-treated with Ozone] results in decreased expression of CCNE1 mRNA (PMID 32992648)
- [Acrolein co-treated with methacrylaldehyde co-treated with alpha-pinene co-treated with Ozone] results in increased oxidation of CCNG1 mRNA (PMID 32699268)
- [Acrolein co-treated with methacrylaldehyde co-treated with Ozone] results in increased expression of CCNG1 mRNA (PMID 32845096)
- [Air Pollutants results in increased abundance of [Acrolein co-treated with methacrylaldehyde co-treated with alpha-pinene co-treated with Ozone]] which results in increased oxidation of CCNG1 mRNA (PMID 32699268)
- [Air Pollutants results in increased abundance of Ozone] which affects the expression of CCNG1 mRNA (PMID 35430440)
- [Volatile Organic Compounds co-treated with Ozone] results in increased oxidation of CCNG1 mRNA (PMID 32699268)
- [Acrolein co-treated with methacrylaldehyde co-treated with alpha-pinene co-treated with Ozone] results in decreased expression of CCNG2 mRNA (PMID 32699268)
- [Air Pollutants results in increased abundance of [Acrolein co-treated with methacrylaldehyde co-treated with alpha-pinene co-treated with Ozone]] which results in decreased expression of CCNG2 mRNA (PMID 32699268)
- [Volatile Organic Compounds co-treated with Ozone] results in decreased expression of CCNG2 mRNA (PMID 32699268)
- [Acrolein co-treated with methacrylaldehyde co-treated with alpha-pinene co-treated with Ozone] results in increased oxidation of CCNI mRNA (PMID 32699268)
- [Air Pollutants results in increased abundance of [Acrolein co-treated with methacrylaldehyde co-treated with alpha-pinene co-treated with Ozone]] which results in increased oxidation of CCNI mRNA (PMID 32699268)
- [Volatile Organic Compounds co-treated with Ozone] results in increased oxidation of CCNI mRNA (PMID 32699268)
- [Acrolein co-treated with methacrylaldehyde co-treated with alpha-pinene co-treated with Ozone] results in increased oxidation of CCNJL mRNA (PMID 32699268)
- [Air Pollutants results in increased abundance of [Acrolein co-treated with methacrylaldehyde co-treated with alpha-pinene co-treated with Ozone]] which results in increased oxidation of CCNJL mRNA (PMID 32699268)
- [Volatile Organic Compounds co-treated with Ozone] results in increased oxidation of CCNJL mRNA (PMID 32699268)
- [Acrolein co-treated with methacrylaldehyde co-treated with alpha-pinene co-treated with Ozone] results in decreased expression of CCNL1 mRNA (PMID 32699268)
- [Air Pollutants results in increased abundance of [Acrolein co-treated with methacrylaldehyde co-treated with alpha-pinene co-treated with Ozone]] which results in decreased expression of CCNL1 mRNA (PMID 32699268)
- [Air Pollutants results in increased abundance of Ozone] which affects the expression of CCNL1 mRNA (PMID 35430440)
- [Volatile Organic Compounds co-treated with Ozone] results in decreased expression of CCNL1 mRNA (PMID 32699268)
- [Acrolein co-treated with methacrylaldehyde co-treated with alpha-pinene co-treated with Ozone] results in increased expression of CCNT2 mRNA (PMID 32699268)
- [Acrolein co-treated with methacrylaldehyde co-treated with Ozone] results in increased expression of CCNT2 mRNA (PMID 32845096)
- [Air Pollutants results in increased abundance of [Acrolein co-treated with methacrylaldehyde co-treated with alpha-pinene co-treated with Ozone]] which results in increased expression of CCNT2 mRNA (PMID 32699268)
- [Volatile Organic Compounds co-treated with Ozone] results in increased expression of CCNT2 mRNA (PMID 32699268)
- [Acrolein co-treated with methacrylaldehyde co-treated with alpha-pinene co-treated with Ozone] results in increased oxidation of CCNY mRNA (PMID 32699268)
- [Air Pollutants results in increased abundance of [Acrolein co-treated with methacrylaldehyde co-treated with alpha-pinene co-treated with Ozone]] which results in increased oxidation of CCNY mRNA (PMID 32699268)
- [Volatile Organic Compounds co-treated with Ozone] results in increased oxidation of CCNY mRNA (PMID 32699268)
